# GALNT5
Organism: Homo sapiens
Identifier: Q7Z7M9
Protein name: Polypeptide N-acetylgalactosaminyltransferase 5

Regulation collected from pathway and interaction resources:
1. FOXP3 (Forkhead box protein P3) regulates transcription of GALNT5 [HTRIdb; PMID 20554955]
2. Binding partners, no direction known: EXT2 [HPRD, Lit-BM-17; PMID 10545594]

Intercellular roles and location: intracellular, transmembrane